sodium arsenite
Xenopus laevis, Comparative Toxicogenomics Database, MeSH C017947

Sodium arsenite results in increased expression of protein:
- HSP30, HSP70 (PMID 18675372)
- HMOX1 (PMID 25064141)
- HSP30E.L (PMID 3196465)

Sodium arsenite results in increased expression of mRNA:
- HSP30 (PMID 18675372)
- HSP30E.L (PMID 3196465)
- HSP70 (PMID 16861019)

Sodium arsenite affects the expression of mRNA:
- HSP30E.L (PMID 19358893)

Sodium arsenite affects the expression of protein:
- HSP30E.L (PMID 19358893)

Interactions in context:
- Cycloheximide inhibits the reaction [sodium arsenite results in increased expression of HMOX1 protein] (PMID 25064141)
- KNK 437 inhibits the reaction [sodium arsenite results in increased expression of HSP30 mRNA] (PMID 18675372)
- KNK 437 inhibits the reaction [sodium arsenite results in increased expression of HSP30 protein] (PMID 18675372)
- KNK 437 inhibits the reaction [sodium arsenite results in increased expression of HSP70 protein] (PMID 18675372)
